Reaction class: C1a-C1b:*-C2c:C1c-C1b; C1c-C1b:C2c-*:C1a+C6a-C1b+C6a; C2c-C2c:C1c+*-*+C1b:C2a+C6a-C2a+C6a
KEGG reaction class RC01024 (atom-type changes at the reaction centre, the different atoms and the matched atoms)

## Substrate-product pairs
  Methylitaconate / 2-Methyleneglutarate

## Reactions
  2-Methyleneglutarate <=> Methylitaconate (R03908)

## Pathways
  Nicotinate and nicotinamide metabolism (rn00760)
  Microbial metabolism in diverse environments (rn01120)

## Orthologs
  2-methyleneglutarate mutase [EC:5.4.99.4] (K20450)
